SDC2 (syndecan 2)
Signalling relations curated in SPIKE. Organism: Homo sapiens.

Interacts with: CASK (Y2H) [PMID 9660868]; NF1 (Y2H) [PMID 17145710]